Pathway figure: Glutathione-Mediated Conjugation of Anticancer Drugs: An Overview of Reaction Mechanisms and Biological Significance for Drug Detoxification and Bioactivation
Paper: Glutathione-Mediated Conjugation of Anticancer Drugs: An Overview of Reaction Mechanisms and Biological Significance for Drug Detoxification and Bioactivation. Agnieszka Potęga. Molecules. 2022 Aug;27(16):5252. PMC9412641, F3

Caption: Metabolism of GSH conjugated product to mercapturic acid conjugated product in the mercapturic acid pathway and cysteine S-conjugate β-lyase-dependent bioactivation of cysteine S-conjugate. Acetyl-CoA = acetyl coenzyme A; CGDP = cysteinylglycine dipeptidase; CoASH = coenzyme A; Glu = glutamic acid; Gly = glycine; H2O = water; NAT = N-acetyltransferase; NH4+ = ammonium ion; γ-GT = γ-glutamyl transferase.
